MNXR199595: 22alpha-hydroxysteroid 23-monooxygenase

Reaction: (22S)-22-hydroxycholestanol + a reduced flavin + O2 = 6-deoxo-28-norteasterone + an oxidized flavin + H2O
Not balanced or not checked.
EC numbers: 1.14.14.147 (22alpha-hydroxysteroid 23-monooxygenase)

The same reaction in each source database:
- MetaCyc RXN-22860: 6-deoxo-28-norcathasterone + dioxygen + a reduced [NADPH-hemoprotein reductase] => 6-deoxo-28-norteasterone + H2O + an oxidized [NADPH-hemoprotein reductase]
